Regulon: Csac_2166 regulon
Species: Anaerocellum thermophilum DSM 6725
Database: RegPrecise 3
Biological process: Multidrug resistance; Multidrug efflux
Regulator family: GntR/Others
Regulator locus tag: Athe_0960
Regulog: Csac_2166 - Thermoanaerobacterales
Regulator type: Transcription factor
Size: 5 genes in 1 operons
Method: comparative genomics reconstruction; positions are relative to the first gene's start codon

Regulated operons:
- THA_1504-Csac_2166-THA_1502-Athe_0962-THA_1501. Site: AGTGTTATATAATTATATAACACT at -50 (score 7.5). Genes: THA_1504 (Athe_0959): hypothetical protein; Csac_2166 (Athe_0960): Transcriptional regulator, GntR family; THA_1502 (Athe_0961): ABC transporter, permease protein; Athe_0962: dipeptidyl aminopeptidase/acylaminoacyl-peptidase-like protein; THA_1501 (Athe_0963): ABC transporter, ATP-binding protein.
